One subsystem of Recon3D, a genome-scale metabolic model of Homo sapiens, version 3.01: 321 reactions and 37 genes (part 2 of 2).

reaction | equation | compartment | EC | gene rule | PMID
Lecithin-Cholesterol Acyltransferase, Formation of 1-Octadeca-Trienoylglycerophosphocholine | Cholesterol + Phosphatidylcholine -> Cholesterol Ester + 1-Octadeca-Trienoylglycerophosphocholine, Sn1-Lpc (18:3, Delta 9, 12, 15) | extracellular space | 2.3.1.43 | LCAT | 22566575
Lecithin-Cholesterol Acyltransferase, Formation of 1-Octadeca-Trienoylglycerophosphocholine (Delta 6, 9, 12) | Cholesterol + Phosphatidylcholine -> Cholesterol Ester + 1-Octadeca-Trienoylglycerophosphocholine, Sn1-Lpc (18:3, Delta 6, 9, 12) | extracellular space | 2.3.1.43 | LCAT | 22566575
Lecithin-Cholesterol Acyltransferase, Formation of 1-NoNADecanoylglycerophosphocholine | Cholesterol + Phosphatidylcholine -> Cholesterol Ester + 1-Nonadecanoylglycerophosphocholine, Sn1-Lpc (19:0) | extracellular space | 2.3.1.43 | LCAT | 22566575
Lecithin-Cholesterol Acyltransferase, Formation of 1-Eicosenoylglycerophosphocholine (Delta 11) | Cholesterol + Phosphatidylcholine -> Cholesterol Ester + 1-Eicosenoylglycerophosphocholine (Delta 11) ,Sn1-Lpc (20:1) | extracellular space | 2.3.1.43 | LCAT | 22566575
Lecithin-Cholesterol Acyltransferase, Formation of 1-Eicosatetraenoylglycerophosphocholine (Delta 8, 11, 14, 17) | Cholesterol + Phosphatidylcholine -> Cholesterol Ester + 1-Eicosatetraenoylglycerophosphocholine (Delta 8, 11, 14, 17), Sn1-Lpc (20:4) | extracellular space | 2.3.1.43 | LCAT | 22566575
Lecithin-Cholesterol Acyltransferase, Formation of 1-Eicosapentenoylglycerophosphocholine (Delta 5, 8, 11, 14, 17) | Cholesterol + Phosphatidylcholine -> Cholesterol Ester + 1-Eicosapentenoylglycerophosphocholine (Delta 5, 8, 11, 14, 17), Sn1-Lpc (20:5) | extracellular space | 2.3.1.43 | LCAT | 22566575
Lecithin-Cholesterol Acyltransferase, Formation of 1-Docosatetraenoylglycerophosphocholine (Delta 7, 10, 13, 16) | Cholesterol + Phosphatidylcholine -> Cholesterol Ester + 1-Docosatetraenoylglycerophosphocholine (Delta 7, 10, 13, 16), Sn1-Lpc (22:4) | extracellular space | 2.3.1.43 | LCAT | 22566575
Lecithin-Cholesterol Acyltransferase, Formation of 1-Docosapentenoylglycerophosphocholine (Delta 7, 10, 13, 16, 19) | Cholesterol + Phosphatidylcholine -> Cholesterol Ester + 1-Docosapentenoylglycerophosphocholine (Delta 7, 10, 13, 16, 19), Sn1-Lpc (22:5)-W3 | extracellular space | 2.3.1.43 | LCAT | 22566575
Lecithin-Cholesterol Acyltransferase, Formation of 1-Docosapentenoylglycerophosphocholine (Delta 4, 7, 10, 13, 16) | Cholesterol + Phosphatidylcholine -> Cholesterol Ester + 1-Docosapentenoylglycerophosphocholine (Delta 4, 7, 10, 13, 16), Sn1-Lpc (22:5)-W6 | extracellular space | 2.3.1.43 | LCAT | 22566575
Lecithin-Cholesterol Acyltransferase, Formation of 1-Docosahexenoylglycerophosphocholine (Delta 4, 7, 10, 13, 16, 19) | Cholesterol + Phosphatidylcholine -> Cholesterol Ester + 1-Docosahexenoylglycerophosphocholine (Delta 4, 7, 10, 13, 16, 19), Sn1-Lpc (22:6) | extracellular space | 2.3.1.43 | LCAT | 22566575
Lecithin-Cholesterol Acyltransferase, Formation of 1-Arachidonoylglycerophosphoethanolamine | Cholesterol + Phosphatidylethanolamine -> Cholesterol Ester + 1-Arachidonoyl-Sn-Glycero-3-Phosphoethanolamine | extracellular space | 2.3.1.43 | LCAT | 22566575
Lecithin-Cholesterol Acyltransferase, Formation of 1-Eicosatrienoylglycerophosphoethanolamine (Delta 11, 14, 17) | Cholesterol + Phosphatidylethanolamine -> Cholesterol Ester + 1-Eicosatrienoylglycerophosphoethanolamine (Delta 11, 14, 17), Lpe (20:3) | extracellular space | 2.3.1.43 | LCAT | 22566575
Lecithin-Cholesterol Acyltransferase, Formation of 1-Docosahexenoylglyceroethanolamine (Delta 4, 7, 10, 13, 16, 19) | Cholesterol + Phosphatidylethanolamine -> Cholesterol Ester + 1-Docosahexenoylglyceroethanolamine (Delta 4, 7, 10, 13, 16, 19), Lpe (22:6) | extracellular space | 2.3.1.43 | LCAT | 22566575
Lecithin-Cholesterol Acyltransferase, Formation of 1-Docosatetraenoyglycerophosphoethanolamine (22:4, Delta 7, 10, 13, 16) | Cholesterol + Phosphatidylethanolamine -> Cholesterol Ester + 1-Docosatetraenoyglycerophosphoethanolamine (22:4, Delta 7, 10, 13, 16) | extracellular space | 2.3.1.43 | LCAT | 22566575
Lecithin-Cholesterol Acyltransferase, Formation of 1-Dihomo-Linolenoylglycerophosphoethanolamine (20:3, Delta 8, 11, 14) | Cholesterol + Phosphatidylethanolamine -> Cholesterol Ester + 1-Dihomo-Linolenoylglycerophosphoethanolamine (20:3, Delta 8, 11, 14) | extracellular space | 2.3.1.43 | LCAT | 22566575
Lecithin-Cholesterol Acyltransferase, Formation of 1-Didecanoylglycerophosphoethanolamine (C12:0 Pe) | Cholesterol + Phosphatidylethanolamine -> Cholesterol Ester + 1-Didecanoylglycerophosphoethanolamine (C12:0 Pe) | extracellular space | 2.3.1.43 | LCAT | 22566575
Lecithin-Cholesterol Acyltransferase, Formation of 1-Myristoylglycerophosphoethanolamine (C14:0 Pe) | Cholesterol + Phosphatidylethanolamine -> Cholesterol Ester + 1-Myristoylglycerophosphoethanolamine (C14:0 Pe) | extracellular space | 2.3.1.43 | LCAT | 22566575
Lecithin-Cholesterol Acyltransferase, Formation of 1-Hexadecenoylglycerophosphoethanolamine (C16:1 Pe, Delta 9) | Cholesterol + Phosphatidylethanolamine -> Cholesterol Ester + 1-Hexadecenoylglycerophosphoethanolamine (C16:1 Pe, Delta 9) | extracellular space | 2.3.1.43 | LCAT | 22566575
Lecithin-Cholesterol Acyltransferase, Formation of 1-Tridecanoylglycerophosphoethanolamine (C13:0 Pe) | Cholesterol + Phosphatidylethanolamine -> Cholesterol Ester + 1-Tridecanoylglycerophosphoethanolamine (C13:0 Pe) | extracellular space | 2.3.1.43 | LCAT | 22566575
Lecithin-Cholesterol Acyltransferase, Formation of 1-Pentadecanoylglycerophosphoethanolamine (C15:0 Pe) | Cholesterol + Phosphatidylethanolamine -> Cholesterol Ester + 1-Pentadecanoylglycerophosphoethanolamine (C15:0 Pe) | extracellular space | 2.3.1.43 | LCAT | 22566575
Lecithin-Cholesterol Acyltransferase, Formation of 1-Heptadecanoylglycerophosphoethanolamine (C17:0 Pe) | Cholesterol + Phosphatidylethanolamine -> Cholesterol Ester + 1-Heptadecanoylglycerophosphoethanolamine (C17:0 Pe) | extracellular space | 2.3.1.43 | LCAT | 22566575
Lecithin-Cholesterol Acyltransferase, Formation of 1-Dihomo-Linolenoylglycerophosphocholine (20:3, Delta 8, 11, 14) | Cholesterol + Phosphatidylcholine -> Cholesterol Ester + 1-Dihomo-Linolenoylglycerophosphocholine (20:3, Delta 8, 11, 14), Lysopc A C20:3 | extracellular space | 2.3.1.43 | LCAT | 22566575
Lecithin-Cholesterol Acyltransferase, Formation of 1-Arachidonoylglycerophosphoinositol | Cholesterol + 1-Phosphatidyl-1D-Myo-Inositol -> Cholesterol Ester + 1-Arachidonoylglycerophosphoinositol | extracellular space | 2.3.1.43 | LCAT | 22566575
Lecithin-Cholesterol Acyltransferase, Formation of 1-1-Lignocericylglycerophosphocholine (24:0) | Cholesterol + Phosphatidylcholine -> Cholesterol Ester + 1-Lignocericylglycerophosphocholine (24:0), Lysopc A C24 | extracellular space | 2.3.1.43 | LCAT | 22566575
Lecithin-Cholesterol Acyltransferase, Formation of Lysopc A C26:1 (Delta 5) | Cholesterol + Phosphatidylcholine -> Cholesterol Ester + Lysopc A C26:1 (Delta 5) | extracellular space | 2.3.1.43 | LCAT | 22566575
Lecithin-Cholesterol Acyltransferase, Formation of Lysopc A C28:1 (Delta 5) | Cholesterol + Phosphatidylcholine -> Cholesterol Ester + Lysopc A C28:1 (Delta 5) | extracellular space | 2.3.1.43 | LCAT | 22566575
Lecithin-Cholesterol Acyltransferase, Formation of Lysopc A C28:0 | Cholesterol + Phosphatidylcholine -> Cholesterol Ester + Lysopc A C28:0 | extracellular space | 2.3.1.43 | LCAT | 22566575
Lecithin-Cholesterol Acyltransferase, Formation of 1-Docosahexaenoylglycerophosphocholine | Cholesterol + Phosphatidylcholine -> Cholesterol Ester + 1-Docosahexaenoylglycerophosphocholine | extracellular space | 2.3.1.43 | LCAT | 22566575
Lecithin-Cholesterol Acyltransferase, Formation of 1-Eicosadienoylglycerophosphocholine (Delta 11, 14) | Cholesterol + Phosphatidylcholine -> Cholesterol Ester + 1-Eicosadienoylglycerophosphocholine (Delta 11,14) | extracellular space | 2.3.1.43 | LCAT | 22566575
Lecithin-Cholesterol Acyltransferase, Formation of 1-Eicosatrienoylglycerophosphocholine (Delta 11, 14, 17) | Cholesterol + Phosphatidylcholine -> Cholesterol Ester + 1-Eicosatrienoylglycerophosphocholine (Delta 11, 14, 17) | extracellular space | 2.3.1.43 | LCAT | 22566575
Lecithin-Cholesterol Acyltransferase, Formation of 1-Heptadecanoylglycerophosphocholine | Cholesterol + Phosphatidylcholine -> Cholesterol Ester + 1-Heptadecanoylglycerophosphocholine | extracellular space | 2.3.1.43 | LCAT | 22566575
Lecithin-Cholesterol Acyltransferase, Formation of 1-Linoleoylglycerophosphocholine (Delta 9, 12) | Cholesterol + Phosphatidylcholine -> Cholesterol Ester + 1-Linoleoylglycerophosphocholine (Delta 9,12) | extracellular space | 2.3.1.43 | LCAT | 22566575
Lecithin-Cholesterol Acyltransferase, Formation of 1-Linoleoylglycerophosphoethanolamine (Delta 9, 12) | Cholesterol + Phosphatidylethanolamine -> Cholesterol Ester + 1-Linoleoylglycerophosphoethanolamine (Delta 9,12) | extracellular space | 2.3.1.43 | LCAT | 22566575
Hydrolysis of 1-Gamma-Linolenoyl-Cholesterol, Cholesterol-Ester (18:3, Delta 6, 9, 12) | H2O + 1-Gamma-Linolenoyl-Cholesterol, Cholesterol-Ester (18:3, Delta 6, 9, 12) -> H+ + Cholesterol + Gamma-Linolenate | lysosome | 3.1.1.13 | LIPA or CEL | 377822
Hydrolysis of 1-Linoleoyl-Cholesterol, Cholesterol-Ester (18:2, Delta 9, 12) | H2O + 1-Linoleoyl-Cholesterol, Cholesterol-Ester (18:2, Delta 9, 12) -> H+ + Cholesterol + Linoleate | lysosome | 3.1.1.13 | LIPA or CEL | 377822
Hydrolysis of 1-Vaccenoyl-Cholesterol, Cholesterol-Ester (18:1, Delta 11) | H2O + 1-Vaccenoyl-Cholesterol, Cholesterol-Ester (18:1, Delta 11) -> H+ + Cholesterol + Vaccenic Acid | lysosome | 3.1.1.13 | LIPA or CEL | 377822
Hydrolysis of 1-Timnodnoyl-Cholesterol, Cholesterol-Ester (20:5, Delta 5, 8, 11, 14, 17) | H2O + 1-Timnodnoyl-Cholesterol, Cholesterol-Ester (20:5, Delta 5,8,11,14,17) -> H+ + Cholesterol + Timnodonic Acid C20:5, N-3 | lysosome | 3.1.1.13 | LIPA or CEL | 377822
Hydrolysis of Cholesteryl Arachidonate, Cholesterol-Ester (20:4, Delta 5, 8, 11, 14) | H2O + Cholesteryl Arachidonate, Cholesterol-Ester (20:4, Delta 5,8,11,14) -> H+ + Cholesterol + Arachidonate | lysosome | 3.1.1.13 | LIPA or CEL | 377822
Hydrolysis of Cholesteryl Docosahexanoate, Cholesterol-Ester (22:6, Delta 4, 7, 10, 13, 16, 19) | H2O + Cholesteryl Docosahexanoate, Cholesterol-Ester (22:6, Delta 4,7,10,13,16,19) -> H+ + Cholesterol + Cervonic Acid, C22:6 N-3 | lysosome | 3.1.1.13 | LIPA or CEL | 377822
Dimethylallyltranstransferase | Isopentenyl Diphosphate + Dimethylallyl Diphosphate -> Diphosphate + Geranyl Diphosphate | cytosol | 2.5.1.1 | GGPS1 | 17477828, 17477829
Geranyltranstransferase | Isopentenyl Diphosphate + Geranyl Diphosphate -> Diphosphate + Farnesyl Diphosphate | cytosol | 2.5.1.10 | GGPS1 | 17477828, 17477829
(2E,6E)-Farnesyl Diphosphate Synthase | Farnesyl Diphosphate + Dimethylallyl Diphosphate <-> Diphosphate + Trans,Trans,Cis-Geranyl-Geranyl-Pp | cytosol | 2.5.1.10 | - | 9054372, 9741684
Farnesyltranstransferase | Isopentenyl Diphosphate + Farnesyl Diphosphate -> Diphosphate + 2-Trans,6-Trans,10-Trans-Geranylgeranyl Diphosphate | cytosol | 2.5.1.29 | GGPS1 | 17477828, 17477829
Farnesyl-Diphosphate:Farnesyl-Diphosphate Farnesyltransferase | Diphosphate + Presqualene Diphosphate <-> 2 Farnesyl Diphosphate | cytosol | 2.5.1.21 | FDFT1 | 10896663, 11108725, 1527001, 17180682, 7864626, 8509416
Formation of Mevalonate-Lactone | H+ + (R)-Mevalonate -> H2O + Mevalonate-Lactone | cytosol | - | - | 11522061
HMR_3537 | 1-Vaccenoyl-Cholesterol, Cholesterol-Ester (18:1, Delta 11) + Cholesterol Ester -> 0.138 Cholest-5-En-3Beta-Yl Hexadecanoate + 0.0132 Cholest-5-En-3Beta-Yl Octadecanoate + 0.1958 Cholest-5-En-3B-Yl (9Z-Octadecenoate) + 0.5254 Cholest-5-En-3Beta-Yl (9Z,12Z-Octadecadienoate) + 0.0518 Cholest-5-En-3Beta-Yl (5Z,8Z,11Z,14Z-Eicosatetraenoate) + 0.0001 Cholest-5-En-3Beta-Yl (9Z-Hexadecenoate) + 0.0061 Cholest-5-En-3Beta-Yl (9Z,12Z,15Z-Octadecatrienoate) + 0.0001 Cholesterol-Ester-Gamma-Lin + 0.0001 Cholesterol-Ester-10,13,16,19-Docosa + 0.0001 Cholesterol-Ester-10,13,16-Docosa + 0.0001 Cholest-5-En-3B-Yl (9Z-Heptadecenoate) + 0.0001 Cholesterol-Ester-11,14,17-Eico + 0.0001 Cholest-5-En-3Beta-Yl (11Z,14Z-Eicosadienoate) + 0.0001 Cholesterol-Ester-11-Docose + 0.0001 Cholest-5-En-3Beta-Yl (11Z-Eicosenoate) + 0.0001 Cholesterol-Ester-12,15,18,21-Tetracosa + 0.0001 Cholesterol-Ester-13,16,19-Doco + 0.0001 Cholest-5-En-3Beta-Yl (13Z,16Z-Docosadienoate) + 0.0001 Cholest-5-En-3B-Yl (13Z-Docosenoate) + 0.0001 Cholesterol-Ester-13-Eicose + 0.0001 Cholesterol-Ester-13-Octade + 0.0001 Cholest-5-En-3Beta-Yl (15Z-Tetracosenoate) + 0.0041 Cholest-5-En-3Beta-Yl (4Z,7Z,10Z,13Z,16Z,19Z-Docosahexaenoate) + 0.0001 Cholesterol-Ester-4,7,10,13,16-Docosa + 0.0071 Cholest-5-En-3Beta-Yl (5Z,8Z,11Z,14Z,17Z-Eicosapentaenoate) + 0.0001 Cholesterol-Ester-5,8,11-Eico + 0.0001 Cholesterol-Ester-5-Tetra + 0.0001 Cholesterol-Ester-6,9,12,15,18,21-Tetra + 0.0001 Cholesterol-Ester-6,9,12,15,18-Tetraco + 0.0001 Cholesterol-Ester-6,9,12,15-Octa + 0.0001 Cholesterol-Ester-6,9-Octa + 0.0001 Cholest-5-En-3Beta-Yl (7Z,10Z,13Z,16Z,19Z-Docosapentaenoate) + 0.0001 Cholest-5-En-3Beta-Yl (7Z,10Z,13Z,16Z-Docosatetraenoate) + 0.0406 Cholesterol-Ester-7-Hexa + 0.0001 Cholesterol-Ester-7-Octade + 0.0001 Cholesterol-Ester-7-Tetrade + 0.0001 Cholesterol-Ester-8,11,14,17-Eico + 0.0001 Cholesterol-Ester-8,11-Eico + 0.0001 Cholesterol-Ester-9,12,15,18,21-Tetra + 0.0001 Cholesterol-Ester-9,12,15,18-Tetraco + 0.0001 Cholesterol-Ester-9-Eicose + 0.0001 Cholesterol-Ester-9-Heptade + 0.0001 Cholesterol-Ester-9-Octa + 0.0001 Cholest-5-En-3B-Yl (9Z-Tetradecenoate) + 0.005 Cholest-5-En-3Beta-Yl (8Z,11Z,14Z-Eicosatrienoate) + 0.0001 Cholest-5-En-3Beta-Yl Docosanoate + 0.0001 Cholest-5-En-3Beta-Yl Eicosanoate + 0.0001 Cholesterol-Ester-Heneico + 0.0001 Cholest-5-En-3B-Yl (Heptadecanoate) + 0.0001 Cholesterol-Ester-Hexacosa + 0.0001 Cholesterol-Ester-Hexecose + 0.0001 Cholest-5-En-3Beta-Yl Dodecanoate + 0.0081 Cholest-5-En-3Beta-Yl Tetradecanoate + 0.0001 Cholest-5-En-3Beta-Yl Nonadecanoate + 0.0001 Cholest-5-En-3B-Yl (Pentadecanoate) + 0.0001 Cholesterol-Ester-Tetraco + 0.0001 Cholesterol-Ester-Trico + 0.0001 Cholesterol-Ester-Tridec | lysosome | 2.3.1.16, 1.1.1.211 | - | -
Steryl-Ester Acylhydrolase | H2O + Cholest-5-En-3Beta-Yl (9Z-Hexadecenoate) -> H+ + Cholesterol + Hexadecenoate (N-C16:1) | lysosome | 3.1.1.13 | LIPA or CEL | -
Steryl-Ester Acylhydrolase | H2O + Cholest-5-En-3Beta-Yl (9Z,12Z,15Z-Octadecatrienoate) -> H+ + Cholesterol + Alpha-Linolenate | lysosome | 3.1.1.13 | LIPA or CEL | -
Steryl-Ester Acylhydrolase | H2O + Cholesterol-Ester-Gamma-Lin -> H+ + Cholesterol + Gamma-Linolenate | lysosome | 3.1.1.13 | LIPA or CEL | -
Steryl-Ester Acylhydrolase | H2O + Cholesterol-Ester-10,13,16,19-Docosa -> H+ + Cholesterol + 10Z,13Z,16Z,19Z-Docosatetraenoic Acid | lysosome | 3.1.1.13 | LIPA or CEL | -
Steryl-Ester Acylhydrolase | H2O + Cholesterol-Ester-10,13,16-Docosa -> H+ + Cholesterol + 10Z,13Z,16Z-Docosatriynoic Acid | lysosome | 3.1.1.13 | LIPA or CEL | -
Steryl-Ester Acylhydrolase | H2O + Cholest-5-En-3B-Yl (9Z-Heptadecenoate) -> H+ + Cholesterol + 10Z-Heptadecenoic Acid | lysosome | 3.1.1.13 | LIPA or CEL | -
Steryl-Ester Acylhydrolase | H2O + Cholesterol-Ester-11,14,17-Eico -> H+ + Cholesterol + 11Z,14Z,17Z-Eicosatrienoic Acid | lysosome | 3.1.1.13 | LIPA or CEL | -
Steryl-Ester Acylhydrolase | H2O + Cholest-5-En-3Beta-Yl (11Z,14Z-Eicosadienoate) -> H+ + Cholesterol + 11Z,14Z-Eicosadienoic Acid | lysosome | 3.1.1.13 | LIPA or CEL | -
Steryl-Ester Acylhydrolase | H2O + Cholesterol-Ester-11-Docose -> H+ + Cholesterol + 11Z-Docosenoic Acid | lysosome | 3.1.1.13 | LIPA or CEL | -
Steryl-Ester Acylhydrolase | H2O + Cholest-5-En-3Beta-Yl (11Z-Eicosenoate) -> H+ + Cholesterol + 11-Cis-Eicosenoate | lysosome | 3.1.1.13 | LIPA or CEL | -
Steryl-Ester Acylhydrolase | H2O + Cholesterol-Ester-12,15,18,21-Tetracosa -> H+ + Cholesterol + 12Z,15Z,18Z,21Z-Tetracosatetraenoic Acid | lysosome | 3.1.1.13 | LIPA or CEL | -
Steryl-Ester Acylhydrolase | H2O + Cholesterol-Ester-13,16,19-Doco -> H+ + Cholesterol + 13Z,16Z,19Z-Docosatrienoic Acid | lysosome | 3.1.1.13 | LIPA or CEL | -
Steryl-Ester Acylhydrolase | H2O + Cholest-5-En-3Beta-Yl (13Z,16Z-Docosadienoate) -> H+ + Cholesterol + 13Z,16Z-Docosadienoic Acid | lysosome | 3.1.1.13 | LIPA or CEL | -
Steryl-Ester Acylhydrolase | H2O + Cholest-5-En-3B-Yl (13Z-Docosenoate) -> H+ + Cholesterol + 13-Docosenoate | lysosome | 3.1.1.13 | LIPA or CEL | -
Steryl-Ester Acylhydrolase | H2O + Cholesterol-Ester-13-Eicose -> H+ + Cholesterol + 13Z-Eicosenoic Acid | lysosome | 3.1.1.13 | LIPA or CEL | -
Steryl-Ester Acylhydrolase | H2O + Cholesterol-Ester-13-Octade -> H+ + Cholesterol + 13Z-Octadecenoic Acid | lysosome | 3.1.1.13 | LIPA or CEL | -
Steryl-Ester Acylhydrolase | H2O + Cholest-5-En-3Beta-Yl (15Z-Tetracosenoate) -> H+ + Cholesterol + Nervonic Acid | lysosome | 3.1.1.13 | LIPA or CEL | -
Steryl-Ester Acylhydrolase | H2O + Cholest-5-En-3Beta-Yl (4Z,7Z,10Z,13Z,16Z,19Z-Docosahexaenoate) -> H+ + Cholesterol + Cervonic Acid, C22:6 N-3 | lysosome | 3.1.1.13 | LIPA or CEL | -
Steryl-Ester Acylhydrolase | H2O + Cholesterol-Ester-4,7,10,13,16-Docosa -> H+ + Cholesterol + (4Z,7Z,10Z,13Z,16Z)-Docosa-4,7,10,13,16-Pentaenoic Acid | lysosome | 3.1.1.13 | LIPA or CEL | -
Steryl-Ester Acylhydrolase | H2O + Cholest-5-En-3Beta-Yl (5Z,8Z,11Z,14Z,17Z-Eicosapentaenoate) -> H+ + Cholesterol + Timnodonic Acid C20:5, N-3 | lysosome | 3.1.1.13 | LIPA or CEL | -
Steryl-Ester Acylhydrolase | H2O + Cholesterol-Ester-5,8,11-Eico -> Cholesterol + 5Z,8Z,11Z-Eicosatrienoic Acid | lysosome | 3.1.1.13 | LIPA or CEL | -
Steryl-Ester Acylhydrolase | H2O + Cholesterol-Ester-5-Tetra -> H+ + Cholesterol + 5Z-Tetradecenoic Acid | lysosome | 3.1.1.13 | LIPA or CEL | -
Steryl-Ester Acylhydrolase | H2O + Cholesterol-Ester-6,9,12,15,18,21-Tetra -> H+ + Cholesterol + 6Z,9Z,12Z,15Z,18Z,21Z-Tetracosahexaenoic Acid | lysosome | 3.1.1.13 | LIPA or CEL | -
Steryl-Ester Acylhydrolase | H2O + Cholesterol-Ester-6,9,12,15,18-Tetraco -> H+ + Cholesterol + 6Z,9Z,12Z,15Z,18Z-Tetracosapentaenoic Acid | lysosome | 3.1.1.13 | LIPA or CEL | -
Steryl-Ester Acylhydrolase | H2O + Cholesterol-Ester-6,9,12,15-Octa -> H+ + Cholesterol + Stearidonic Acid C18:4, N-3 | lysosome | 3.1.1.13 | LIPA or CEL | -
Steryl-Ester Acylhydrolase | H2O + Cholesterol-Ester-6,9-Octa -> H+ + Cholesterol + Linoelaidic Acid (All Trans C18:2) | lysosome | 3.1.1.13 | LIPA or CEL | -
Steryl-Ester Acylhydrolase | H2O + Cholest-5-En-3Beta-Yl (7Z,10Z,13Z,16Z,19Z-Docosapentaenoate) -> H+ + Cholesterol + Docosapentaenoic Acid | lysosome | 3.1.1.13 | LIPA or CEL | -
Steryl-Ester Acylhydrolase | H2O + Cholest-5-En-3Beta-Yl (7Z,10Z,13Z,16Z-Docosatetraenoate) -> H+ + Cholesterol + Adrenic Acid | lysosome | 3.1.1.13 | LIPA or CEL | -
Steryl-Ester Acylhydrolase | H2O + Cholesterol-Ester-7-Hexa -> H+ + Cholesterol + 7Z-Hexadecenoic Acid | lysosome | 3.1.1.13 | LIPA or CEL | -
Steryl-Ester Acylhydrolase | H2O + Cholesterol-Ester-7-Octade -> H+ + Cholesterol + 7Z-Octadecenoic Acid | lysosome | 3.1.1.13 | LIPA or CEL | -
Steryl-Ester Acylhydrolase | H2O + Cholesterol-Ester-7-Tetrade -> H+ + Cholesterol + 7Z-Tetradecenoic Acid | lysosome | 3.1.1.13 | LIPA or CEL | -
Steryl-Ester Acylhydrolase | H2O + Cholesterol-Ester-8,11,14,17-Eico -> H+ + Cholesterol + Omega-3-Arachidonic Acid | lysosome | 3.1.1.13 | LIPA or CEL | -
Steryl-Ester Acylhydrolase | H2O + Cholesterol-Ester-8,11-Eico -> H+ + Cholesterol + 8Z,11Z-Eicosadienoic Acid | lysosome | 3.1.1.13 | LIPA or CEL | -
Steryl-Ester Acylhydrolase | H2O + Cholesterol-Ester-9,12,15,18,21-Tetra -> H+ + Cholesterol + 9Z,12Z,15Z,18Z,21Z-Tetracosapentaenoic Acid | lysosome | 3.1.1.13 | LIPA or CEL | -
Steryl-Ester Acylhydrolase | H2O + Cholesterol-Ester-9,12,15,18-Tetraco -> H+ + Cholesterol + 9Z,12Z,15Z,18Z-Tetracosatetraenoic Acid | lysosome | 3.1.1.13 | LIPA or CEL | -
Steryl-Ester Acylhydrolase | H2O + Cholesterol-Ester-9-Eicose -> H+ + Cholesterol + 9Z-Eicosenoic Acid | lysosome | 3.1.1.13 | LIPA or CEL | -
Steryl-Ester Acylhydrolase | H2O + Cholesterol-Ester-9-Heptade -> H+ + Cholesterol + 9Z-Heptadecenoic Acid | lysosome | 3.1.1.13 | LIPA or CEL | -
Steryl-Ester Acylhydrolase | H2O + Cholesterol-Ester-9-Octa -> H+ + Cholesterol + (9E)-Octadecenoic Acid | lysosome | 3.1.1.13 | LIPA or CEL | -
Steryl-Ester Acylhydrolase | H2O + Cholest-5-En-3B-Yl (9Z-Tetradecenoate) -> H+ + Cholesterol + 9E-Tetradecenoic Acid (N-C14:1) | lysosome | 3.1.1.13 | LIPA or CEL | -
Steryl-Ester Acylhydrolase | H2O + Cholest-5-En-3Beta-Yl (8Z,11Z,14Z-Eicosatrienoate) -> H+ + Cholesterol + Dihomo-Gamma-Linolenate | lysosome | 3.1.1.13 | LIPA or CEL | -
Steryl-Ester Acylhydrolase | H2O + Cholest-5-En-3Beta-Yl Docosanoate -> H+ + Cholesterol + Docosanoic Acid | lysosome | 3.1.1.13 | LIPA or CEL | -
Steryl-Ester Acylhydrolase | H2O + Cholest-5-En-3Beta-Yl Eicosanoate -> H+ + Cholesterol + Arachidic Acid | lysosome | 3.1.1.13 | LIPA or CEL | -
Steryl-Ester Acylhydrolase | H2O + Cholesterol-Ester-Heneico -> H+ + Cholesterol + Heneicosanoic Acid | lysosome | 3.1.1.13 | LIPA or CEL | -
Steryl-Ester Acylhydrolase | H2O + Cholest-5-En-3B-Yl (Heptadecanoate) -> H+ + Cholesterol + Margaric Acid | lysosome | 3.1.1.13 | LIPA or CEL | -
Steryl-Ester Acylhydrolase | H2O + Cholesterol-Ester-Hexacosa -> H+ + Cholesterol + Cerotic Acid | lysosome | 3.1.1.13 | LIPA or CEL | -
Steryl-Ester Acylhydrolase | H2O + Cholesterol-Ester-Hexecose -> H+ + Cholesterol + 17Z-Hexacosenoic Acid | lysosome | 3.1.1.13 | LIPA or CEL | -
Steryl-Ester Acylhydrolase | H2O + Cholest-5-En-3Beta-Yl Dodecanoate -> H+ + Cholesterol + Dodecanoic Acid | lysosome | 3.1.1.13 | LIPA or CEL | -
Steryl-Ester Acylhydrolase | H2O + Cholest-5-En-3Beta-Yl Tetradecanoate -> H+ + Cholesterol + Tetradecanoic Acid | lysosome | 3.1.1.13 | LIPA or CEL | -
Steryl-Ester Acylhydrolase | H2O + Cholest-5-En-3Beta-Yl Nonadecanoate -> H+ + Cholesterol + Nonadecanoic Acid | lysosome | 3.1.1.13 | LIPA or CEL | -
Steryl-Ester Acylhydrolase | H2O + Cholest-5-En-3B-Yl (Pentadecanoate) -> H+ + Cholesterol + Pentadecanoic Acid | lysosome | 3.1.1.13 | LIPA or CEL | -
(R)-Mevalonate:NADP+ Oxidoreductase (Coa Acylating) | 2 H+ + Hydroxymethylglutaryl Coenzyme A + 2 NADPH -> CoA + 2 NADP+ + (R)-Mevalonate | peroxisome | 1.1.1.34 | HMGCR | 10698924, 11108725, 12454262, 3745272, 3883347
Mevalonate Kinase (ATP) | ATP + (R)-Mevalonate -> H+ + ADP + (R)-5-Phosphonatomevalonate | peroxisome | 2.7.1.36 | MVK | 11111079
Phosphomevalonate Kinase | ATP + (R)-5-Phosphonatomevalonate -> ADP + (R)-5-Diphosphomevalonate | peroxisome | 2.7.4.2 | PMVK | 11111079
Diphosphomevalonate Decarboxylase | ATP + (R)-5-Diphosphomevalonate -> ADP + CO2 + Isopentenyl Diphosphate + Orthophosphate | peroxisome | 4.1.1.33 | MVD | 8188698
Dimethylallyltranstransferase | Dimethylallyl Diphosphate + Isopentenyl Diphosphate -> Diphosphate + Geranyl Diphosphate | peroxisome | 2.5.1.1 | FDPS | 8188698
Geranyltranstransferase | Isopentenyl Diphosphate + Geranyl Diphosphate -> Diphosphate + Farnesyl Diphosphate | peroxisome | 2.5.1.10 | FDPS | 8188698
Isopentenyl-Diphosphate D-Isomerase | Isopentenyl Diphosphate <-> Dimethylallyl Diphosphate | peroxisome | 5.3.3.2 | IDI1 or IDI2 | 11111079
Presqualene-Diphosphate Diphosphate-Lyase (Reducing, Squalene-Forming) | H+ + NADPH + Presqualene Diphosphate -> NADP+ + Diphosphate + Squalene | cytosol | 2.5.1.21 | FDFT1 | 10896663, 10449533, 1527001, 7864626, 8509416
Squalene, NADPH:Oxygen Oxidoreductase (2, 3-Epoxidizing) | Oxygen + H+ + NADPH + Squalene -> H2O + NADP+ + Squalene 2,3-Epoxide | cytosol | 1.14.13.132 | SQLE | 10666321, 10484604, 11108725, 7946524, 8993542
(S)-2, 3-Epoxysqualene Mutase (Cyclizing, Lanosterol-Forming) | Squalene 2,3-Epoxide -> Lanosterol | cytosol | 5.4.99.7 | LSS | 8593458, 5918048, 10484604, 11108725, 7639730, 7946524, 8993542
Cytochrome P450 Lanosterol 14-Alpha-Demethylase (NADP) | 3 Oxygen + 2 H+ + 3 NADPH + Lanosterol -> 4 H2O + 3 NADP+ + Formate + 4,4-Dimethyl-5Alpha-Cholesta-8,14,24-Trien-3Beta-Ol | cytosol | 1.14.14.1 | CYP4F8 | 10405341
4, 4-Dimethyl-5A-Cholesta-8, 24-Dien-3B-Ol:NADP+ D14-Oxidoreductase | H+ + NADPH + 4,4-Dimethyl-5Alpha-Cholesta-8,14,24-Trien-3Beta-Ol -> NADP+ + 14-Demethyllanosterol | cytosol | 1.3.1.70 | LBR or TM7SF2 | 16784888, 11969204, 7946524
Methylsterol Monooxygenase | Oxygen + H+ + NADPH + 14-Demethyllanosterol -> H2O + NADP+ + 4'-Hydroxymethyl-4'-Methyl-5'-Cholesta-8,24-Dien-3'-Ol | cytosol | 1.14.13.72 | MSMO1 or FAXDC2 | -
Methylsterol Monooxygenase | Oxygen + H+ + NADPH + 4'-Hydroxymethyl-4'-Methyl-5'-Cholesta-8,24-Dien-3'-Ol -> 2 H2O + NADP+ + 4'-Formyl-4'-Methyl-5'-Cholesta-8,24-Dien-3'-Ol | cytosol | 1.14.13.72 | MSMO1 or FAXDC2 | -
Methylsterol Monooxygenase | Oxygen + H+ + NADPH + 4'-Formyl-4'-Methyl-5'-Cholesta-8,24-Dien-3'-Ol -> H2O + NADP+ + 4Alpha-Methylzymosterol-4-Carboxylate | cytosol | 1.14.13.72 | MSMO1 or FAXDC2 | -
3Beta-Hydroxysteroid-4Alpha-Carboxylate 3-Dehydrogenase (Decarboxylating) | NADP+ + 4Alpha-Methylzymosterol-4-Carboxylate -> H+ + NADPH + CO2 + 3-Keto-4-Methylzymosterol | cytosol | 1.1.1.170 | NSDHL or MAGEA2B | 10369263, 11969204, 12837764, 14506130, 7946524
3Beta-Hydroxysteroid 3-Dehydrogenase | 3 H+ + NADP+ + 3-Keto-4-Methylzymosterol <-> NADPH + 4Alpha-Methylzymosterol | cytosol | 1.1.1.270 | HSD17B7 | 11969204, 10544267, 12732193, 12829805
Methylsterol Monooxygenase | Oxygen + H+ + NADPH + 4Alpha-Methylzymosterol -> H2O + NADP+ + 4'-Hydroxymethyl-5'-Cholesta-8,24-Dien-3'-Ol | cytosol | 1.14.13.72 | MSMO1 or FAXDC2 | -
Methylsterol Monooxygenase | Oxygen + H+ + NADPH + 4'-Hydroxymethyl-5'-Cholesta-8,24-Dien-3'-Ol -> 2 H2O + NADP+ + 4'-Formyl-5'-Cholesta-8,24-Dien-3'-Ol | cytosol | 1.14.13.72 | MSMO1 or FAXDC2 | -
Methylsterol Monooxygenase | Oxygen + H+ + NADPH + 4'-Formyl-5'-Cholesta-8,24-Dien-3'-Ol -> H2O + NADP+ + 4'-Carboxy-5'-Cholesta-8,24-Dien-3'-Ol | cytosol | 1.14.13.72 | MSMO1 or FAXDC2 | -
3Beta-Hydroxysteroid-4Alpha-Carboxylate 3-Dehydrogenase (Decarboxylating) | NADP+ + 4'-Carboxy-5'-Cholesta-8,24-Dien-3'-Ol -> H+ + NADPH + CO2 + 5Alpha-Cholesta-8,24-Dien-3-One | cytosol | 1.1.1.170 | NSDHL | 14506130
3Beta-Hydroxysteroid 3-Dehydrogenase | H+ + NADPH + 5Alpha-Cholesta-8,24-Dien-3-One -> NADP+ + Zymosterol | cytosol | 1.1.1.270 | HSD17B7 | 11969204
Cholestenol Delta-Isomerase | Zymosterol -> 5Alpha-Cholesta-7,24-Dien-3Beta-Ol | cytosol | 5.3.3.5 | EBP | 10391218, 10391219, 12133002, 2422166, 7946524
HMR 1516 | Oxygen + H+ + NADPH + 5Alpha-Cholesta-7,24-Dien-3Beta-Ol -> 2 H2O + NADP+ + Cholesta-5,7,24-Trien-3Beta-Ol | cytosol | 1.14.21.6 | SC5D | 12189593, 12812989, 11969204
7-Dehydrocholesterol Reductase | H+ + NADPH + Cholesta-5,7,24-Trien-3Beta-Ol <-> NADP+ + Desmosterol | cytosol | 1.3.1.21 | - | 11111101
Cholesterol:NADP+ Delta24-Oxidoreductase | H+ + NADPH + Desmosterol -> NADP+ + Cholesterol | cytosol | 1.3.1.72 | DHCR24 | 11519011, 15670717, 7946524, 9465114
Sterol O-Acyltransferase (Acyl-Coenzyme A: Cholesterol Acyltransferase) 1 | R Group 1 Coenzyme A + Cholesterol -> CoA + Cholesterol Ester | cytosol | 2.4.99.9 | SOAT1 | 15850387, 8407899
Sterol O-Acyltransferase (Acyl-Coenzyme A: Cholesterol Acyltransferase) 1 | R Group 2 Coenzyme A + Cholesterol -> CoA + Cholesterol Ester | cytosol | - | SOAT1 | 15850387, 8407899
Esterification of Cholesterol to Cholesterol Ester | R Total Coenzyme A + Cholesterol -> CoA + Cholesterol Ester | cytosol | - | SOAT2 or SOAT1 | -
3Beta-Hydroxysteroid-4Alpha-Carboxylate 3-Dehydrogenase (Decarboxylating) | NAD+ + 4Alpha-Methylzymosterol-4-Carboxylate -> H+ + NADH + CO2 + 3-Keto-4-Methylzymosterol | cytosol | 1.1.1.170 | NSDHL | 14506130, 10369263, 11969204, 12837764, 7946524
RE2407C | H+ + NADPH + Lanosterol <-> NADP+ + 24,25-Dihydrolanosterol | cytosol | - | - | -
RE3180C | CO2 + 3 24,25-Dihydrolanosterol <-> 2 H2O + 3 4,4-Dimethylcholesta-8(9),14-Dien-3Beta-Ol + 4 One Carbon Unit | cytosol | - | - | 11111101
Delta14-Sterol Reductase | H+ + NADPH + 4,4-Dimethylcholesta-8(9),14-Dien-3Beta-Ol <-> NADP+ + 4,4-Dimethylcholesta-8(9)-En-3Beta-Ol | cytosol | 1.3.1.70 | TM7SF2 | 11111101
Methylsterol Monooxygenase | Oxygen + H+ + NADPH + 4,4-Dimethylcholesta-8(9)-En-3Beta-Ol -> H2O + NADP+ + 4'-Hydroxymethyl-4'-Methyl-5'-Cholesta-8-En-3'-Ol | cytosol | 1.14.13.72 | MSMO1 or FAXDC2 | -
Methylsterol Monooxygenase | Oxygen + H+ + NADPH + 4'-Hydroxymethyl-4'-Methyl-5'-Cholesta-8-En-3'-Ol -> 2 H2O + NADP+ + 4'-Formyl-4'-Methyl-5'-Cholesta-8-En-3'-Ol | cytosol | 1.14.13.72 | MSMO1 or FAXDC2 | -
Methylsterol Monooxygenase | Oxygen + H+ + NADPH + 4'-Formyl-4'-Methyl-5'-Cholesta-8-En-3'-Ol -> H2O + NADP+ + 4'-Carboxy-4'-Methyl-5'-Cholesta-8-En-3'-Ol | cytosol | 1.14.13.72 | MSMO1 or FAXDC2 | -
3Beta-Hydroxysteroid-4Alpha-Carboxylate 3-Dehydrogenase (Decarboxylating) | NADP+ + 4'-Carboxy-4'-Methyl-5'-Cholesta-8-En-3'-Ol -> H+ + NADPH + CO2 + 4'-Methyl-5'-Cholesta-8-En-3-One | cytosol | 1.1.1.170 | NSDHL | -
3Beta-Hydroxysteroid 3-Dehydrogenase | H+ + NADPH + 4'-Methyl-5'-Cholesta-8-En-3-One -> NADP+ + 4'-Methyl-Cholesta-8-Enol | cytosol | 1.1.1.270 | HSD17B7 | -
Methylsterol Monooxygenase | Oxygen + H+ + NADPH + 4'-Methyl-Cholesta-8-Enol -> H2O + NADP+ + 4Alpha-Hydroxymethyl-5Alpha-Cholesta-8-En-3Beta-Ol | cytosol | 1.14.13.72 | MSMO1 or FAXDC2 | -
Methylsterol Monooxygenase | Oxygen + H+ + NADPH + 4Alpha-Hydroxymethyl-5Alpha-Cholesta-8-En-3Beta-Ol -> 2 H2O + NADP+ + 4Alpha-Formyl-5Alpha-Cholesta-8-En-3Beta-Ol | cytosol | 1.14.13.72 | MSMO1 or FAXDC2 | -
Methylsterol Monooxygenase | Oxygen + H+ + NADPH + 4Alpha-Formyl-5Alpha-Cholesta-8-En-3Beta-Ol -> H2O + NADP+ + 4'-Carboxy-5'-Cholesta-8-En-3'-Ol | cytosol | 1.14.13.72 | MSMO1 or FAXDC2 | -
3Beta-Hydroxysteroid-4Alpha-Carboxylate 3-Dehydrogenase (Decarboxylating) | NADP+ + 4'-Carboxy-5'-Cholesta-8-En-3'-Ol -> H+ + NADPH + CO2 + 5Alpha-Cholest-8-En-3-One | cytosol | 1.1.1.170 | NSDHL | -
3Beta-Hydroxysteroid 3-Dehydrogenase | H+ + NADPH + 5Alpha-Cholest-8-En-3-One -> NADP+ + Cholesta-8(9)-En-3Beta-Ol | cytosol | 1.1.1.270 | HSD17B7 | -
Cholestenol Delta-Isomerase | Cholesta-8(9)-En-3Beta-Ol <-> 5Alpha-Cholest-7-En-3Beta-Ol | cytosol | 5.3.3.5 | EBP | 11111101
HMR 1557 | Oxygen + H+ + NADH + 5Alpha-Cholest-7-En-3Beta-Ol -> 2 H2O + NAD+ + Cholesta-5,7-Dien-3Beta-Ol | cytosol | 1.14.21.6 | SC5D | 11731337, 7946524
RE2220 | Oxygen + H+ + NADH + Cholesta-5,7-Dien-3Beta-Ol -> H2O + NAD+ + 27Alpha-Hydroxy-7-Dehydrocholesterol | cytosol | - | - | 11254748, 12581873
Cholesterol:NADP+ Delta7-Oxidoreductase | H+ + NADPH + Cholesta-5,7-Dien-3Beta-Ol -> NADP+ + Cholesterol | cytosol | 1.3.1.21 | DHCR7 | 15670717, 7946524, 9465114
HMR_1558 | Oxygen + H+ + NADPH + 5Alpha-Cholest-7-En-3Beta-Ol -> 2 H2O + NADP+ + Cholesta-5,7-Dien-3Beta-Ol | cytosol | 1.14.21.6 | SC5D | 11731337, 7946524
Sterol 14Alpha-Demethylase | Oxygen + H+ + NADPH + 24,25-Dihydrolanosterol -> H2O + NADP+ + 4,4-Dimethyl-14Alpha-Hydroxymethyl-5Alpha-Cholest-8-En-3Beta-Ol | cytosol | 1.14.13.70 | CYP51A1 | -
Sterol 14Alpha-Demethylase | Oxygen + H+ + NADPH + 4,4-Dimethyl-14Alpha-Hydroxymethyl-5Alpha-Cholest-8-En-3Beta-Ol -> 2 H2O + NADP+ + 4,4-Dimethyl-14Alpha-Formyl-5Alpha-Cholest-8-En-3Beta-Ol | cytosol | 1.14.13.70 | CYP51A1 | -
Sterol 14Alpha-Demethylase | Oxygen + NADPH + 4,4-Dimethyl-14Alpha-Formyl-5Alpha-Cholest-8-En-3Beta-Ol -> H2O + NADP+ + Formate + 4,4-Dimethyl-5Alpha-Cholesta-8,14-Dien-3Beta-Ol | cytosol | 1.14.13.70 | CYP51A1 | -
Delta14-Sterol Reductase | H+ + NADPH + 4,4-Dimethyl-5Alpha-Cholesta-8,14-Dien-3Beta-Ol -> NADP+ + 4,4-Dimethylcholesta-8(9)-En-3Beta-Ol | cytosol | 1.3.1.70 | LBR or TM7SF2 | 11111101
RE3181C | CO2 + 3 Lanosterol -> 2 H2O + 3 4,4-Dimethyl-5Alpha-Cholesta-8,14,24-Trien-3Beta-Ol + 4 One Carbon Unit | cytosol | - | - | 11111101
Sterol 14Alpha-Demethylase | Oxygen + H+ + NADPH + Lanosterol -> H2O + NADP+ + 4,4-Dimethyl-14Alpha-Hydroxymethyl-5Alpha-Cholesta-8,24-Dien-3Beta-Ol | cytosol | 1.14.13.70 | CYP51A1 | -
Sterol 14Alpha-Demethylase | Oxygen + H+ + NADPH + 4,4-Dimethyl-14Alpha-Hydroxymethyl-5Alpha-Cholesta-8,24-Dien-3Beta-Ol -> 2 H2O + NADP+ + 4,4-Dimethyl-14Alpha-Formyl-5Alpha-Cholesta-8,24-Dien-3Beta-Ol | cytosol | 1.14.13.70 | CYP51A1 | -
Sterol 14Alpha-Demethylase | Oxygen + NADPH + 4,4-Dimethyl-14Alpha-Formyl-5Alpha-Cholesta-8,24-Dien-3Beta-Ol -> H2O + NADP+ + Formate + 4,4-Dimethyl-5Alpha-Cholesta-8,14,24-Trien-3Beta-Ol | cytosol | 1.14.13.70 | CYP51A1 | 11111101
Hydroxymethylglutaryl Coenzyme A Synthase (Ir) | H2O + Acetyl Coenzyme A + Acetoacetyl Coenzyme A -> H+ + CoA + Hydroxymethylglutaryl Coenzyme A | mitochondrion | 4.1.3.5 | HMGCS2 | 7893153
Hydroxymethylglutaryl Coenzyme A Lyase | Hydroxymethylglutaryl Coenzyme A -> Acetyl Coenzyme A + Acetoacetate | mitochondrion | 4.1.3.4 | HMGCL or HMGCLL1 | 11129331
Acetoacetate:Coa Ligase (AMP-Forming) | CoA + Acetoacetate + ATP -> Acetoacetyl Coenzyme A + AMP + Diphosphate | mitochondrion | 6.2.1.16 | AACS | 4073493
Steryl-Ester Acylhydrolase | H2O + Cholesterol-Ester-Tridec -> H+ + Cholesterol + Tridecanoic Acid | lysosome | 3.1.1.13 | LIPA or CEL | -
Steryl-Ester Acylhydrolase | H2O + Cholesterol-Ester-Trico -> H+ + Cholesterol + Tricosanoic Acid | lysosome | 3.1.1.13 | LIPA or CEL | -
Steryl-Ester Acylhydrolase | H2O + Cholesterol-Ester-Tetraco -> H+ + Cholesterol + Lignocerate | lysosome | 3.1.1.13 | LIPA or CEL | -

Subsystem: Cholesterol metabolism